IWP-2 compound
Homo sapiens, Comparative Toxicogenomics Database, MeSH C000611186

Effects on cell and tissue processes:
- IWP-2 compound analog results in increased negative regulation of canonical Wnt signaling pathway, in Human Embryonic Stem Cells, Cell Line (PMID 35267148)
- [NOG protein co-treated with 4-(5-benzo(1,3)dioxol-5-yl-4-pyridin-2-yl-1H-imidazol-2-yl)benzamide co-treated with IWP-2 compound analog] results in increased pharynx development, in Endoderm, Pluripotent Stem Cells (PMID 35267148)
- [Chir 99021 co-treated with IWP-2 compound] results in increased positive regulation of cardiac muscle cell differentiation, in Induced Pluripotent Stem Cells, Cells, Cultured (PMID 29305325)
